NID1 (nidogen 1)
Signalling relations curated in SPIKE. Organism: Homo sapiens.

Interacts with: SKIL (Y2H) [PMID 15231748]; HSPG2 (IP) [PMID 16713569]; FBLN2 (IP) [PMID 16713569]